An enzyme

This enzyme is Transferred to 1.14.14.139.
EC 1.14.13.96
Class: Oxidoreductases > Acting on paired donors, with incorporation or reduction of molecular oxygen > With NADH or NADPH as one donor, and incorporation of one atom of oxygen into the other donor

[Comment]
  Transferred entry: 5beta-cholestane-3alpha,7alpha-diol 12alpha-hydroxylase. Now EC 1.14.14.139, 5beta-cholestane-3alpha,7alpha-diol 12alpha-hydroxylase

[History]
  EC 1.14.13.96 created 2005, deleted 2018
